One subsystem of Moore2023 - Gloeocapsopsis dulcis model  (BioModels MODEL2303050001), a genome-scale metabolic model of Gloeocapsopsis dulcis: 6 reactions.
The model assigns no subsystems; reactions are grouped by the KEGG pathway of their KEGG reaction, so a group may be only a fragment of its pathway.

reaction | equation | compartment | EC | gene rule | PMID
5-oxo-L-proline amidohydrolase (ATP-hydrolysing) | 2 H2O + ATP + 5-Oxoproline => ADP + Phosphate + L-Glutamate + H+ | cytosol | 3.5.2.9 | - | -
glutathione gamma-glutamylaminopeptidase | H2O + GSH <=> L-Glutamate + Cys-Gly | cytosol | 2.3.2.2, 3.4.19.13 | - | -
L-cysteinylglycine dipeptidase | H2O + Cys-Gly <=> Glycine + L-Cysteine | cytosol | 3.4.13.-, 3.4.11.2, 3.4.11.1, 3.4.11.23, 3.4.13.18 | - | -
gamma-L-Glutamyl-L-cysteine:glycine ligase (ADP-forming) | ATP + Glycine + gamma-Glutamylcysteine => ADP + Phosphate + GSH + H+ | cytosol | 6.3.2.3 | - | -
glutathione:NADP+ oxidoreductase | NADP + 2 GSH <=> NADPH + H+ + Oxidized glutathione | cytosol | 1.8.1.7, 1.6.4.2 | - | -
6-Phospho-D-gluconate:NADP+ 2-oxidoreductase (decarboxylating) | NADP + 6-Phospho-D-gluconate => NADPH + CO2 + D-Ribulose5-phosphate | cytosol | 1.1.1.44, 1.1.1.351 | - | -

Subsystem: Glutathione metabolism